Caption: The wrong pathway from lysine to pyruvate calculated from GBA. The link from 15dap to 5mta via the APCS reaction is biologically irrelevant, as no carbon atoms are transferred from 15dap to 5mta. 15dap: Cadaverine; 5mta: S-methyl-5’-thioadenosine; ade: Adenine; amp: AMP; r5p: Alpha-D-Ribose 5-phosphate; g3p: Glyceraldehyde 3-phosphate; 2dh3dgal6p: 2-Dehydro-3-deoxy-D-galactonate 6-phosphate
Paper: Global connectivity in genome-scale metabolic networks revealed by comprehensive FBA-based pathway analysis. Yajie Gao, et al. BMC Microbiol. 2021;21:292. PMC8543872, F7
Pathway figure: Global connectivity in genome-scale metabolic networks revealed by comprehensive FBA-based pathway analysis
